An enzyme

Reaction:
- geranyl diphosphate + 4-hydroxybenzoate = 3-geranyl-4-hydroxybenzoate + diphosphate

Reactions in KEGG:
- 4-Hydroxybenzoate + Geranyl diphosphate <=> Geranyl-hydroxybenzoate + Diphosphate (R09040)

Substrates:
- geranyl diphosphate; 4-hydroxybenzoate

Products:
- 3-geranyl-4-hydroxybenzoate; diphosphate

Pathways:
- Ubiquinone and other terpenoid-quinone biosynthesis (map00130)
- Biosynthesis of secondary metabolites (map01110)

The enzyme described above: 4-hydroxybenzoate geranyltransferase
EC 2.5.1.93
Class: Transferases > Transferring alkyl or aryl groups, other than methyl groups > Transferring alkyl or aryl groups, other than methyl groups (only sub-subclass identified to date)
Systematic name: geranyl-diphosphate:4-hydroxybenzoate 3-geranyltransferase
Also called: PGT1; PGT2; 4HB geranyltransferase; 4HB:geranyltransferase; p-hydroxybenzoate geranyltransferase; PHB geranyltransferase; geranyl diphosphate:4-hydroxybenzoate geranyltransferase

Comment:
- The enzyme is involved in shikonin biosynthesis. It has a strict substrate specificity for geranyl diphosphate and an absolute requirement for Mg2+ [2].

Orthologs:
- 4-hydroxybenzoate geranyltransferase (LEPGT, K13565)

History:
- EC 2.5.1.93 created 2010

References:
- Ohara K et al. Functional characterization of LePGT1, a membrane-bound prenyltransferase involved in the geranylation of p-hydroxybenzoic acid. Biochem J 421:231-41 (2009) PMID:19392660
- Muhlenweg A et al. 4-Hydroxybenzoate 3-geranyltransferase from Lithospermum erythrorhizon: purification of a plant membrane-bound prenyltransferase. Planta 205:407-13 (1998) PMID:9640665
- Yazaki K et al. Geranyl diphosphate:4-hydroxybenzoate geranyltransferase from Lithospermum erythrorhizon. Cloning and characterization of a ket enzyme in shikonin biosynthesis. J Biol Chem 277:6240-6 (2002) PMID:11744717
